Pathway: peptidoglycan recycling
Organism: Ruegeria pomeroyi (strain ATCC 700808 / DSM 15171 / DSS-3) (Silicibacter pomeroyi)

Class: Cell wall biogenesis

Member: Anhydro-N-acetylmuramic acid kinase, gene anmK (SPO2483), UniProt Q5LQK6, EC 2.7.1.170
  1,6-anhydro-N-acetyl-beta-muramate + ATP + H2O = N-acetyl-D-muramate 6-phosphate + ADP + H(+) [RHEA:24952]
  Evidence for the pathway: by sequence model
